Fructose
Felis catus, Comparative Toxicogenomics Database, MeSH D005632

Interactions in context:
- KHK protein results in increased metabolism of Fructose (PMID 19108855)
